Regulated entity: IKZF1
Type: protein
Organism: Homo sapiens
Identifier: Q13422
Protein name: DNA-binding protein Ikaros

Curated causal relations that act on it:
PP1 (protein family: PPP1CC, PPP1CA, PPP1CB) up-regulates IKZF1 by dephosphorylation.
  Evidence (PMID 21750978; Homo sapiens): Ikarosis dephosphorylated by protein phosphatase 1 (pp1) via interaction at a consensus pp1-binding motif/ hyperphosphorylation of ikaros promotes its degradation by the ubiquitin/proteasome pathway

PPP1CA (Serine/threonine-protein phosphatase PP1-alpha catalytic subunit) up-regulates IKZF1 by dephosphorylation.
  Evidence (PMID 21750978; Homo sapiens, leukemia cell): Ikarosis dephosphorylated by protein phosphatase 1 (pp1) via interaction at a consensus pp1-binding motif/ hyperphosphorylation of ikaros promotes its degradation by the ubiquitin/proteasome pathway

PPP1CB (Serine/threonine-protein phosphatase PP1-beta catalytic subunit) up-regulates IKZF1 by dephosphorylation.
  Evidence (PMID 21750978; Homo sapiens): Ikarosis dephosphorylated by protein phosphatase 1 (pp1) via interaction at a consensus pp1-binding motif/ hyperphosphorylation of ikaros promotes its degradation by the ubiquitin/proteasome pathway

PPP1CC (Serine/threonine-protein phosphatase PP1-gamma catalytic subunit) up-regulates IKZF1 by dephosphorylation.
  Evidence (PMID 21750978; Homo sapiens): Ikarosis dephosphorylated by protein phosphatase 1 (pp1) via interaction at a consensus pp1-binding motif/ hyperphosphorylation of ikaros promotes its degradation by the ubiquitin/proteasome pathway

BTK (Tyrosine-protein kinase BTK) up-regulates the activity of IKZF1 by phosphorylation at Ser215 (RSYKQRSsLEEHKER), Ser214 (GRSYKQRsSLEEHKE).
  Evidence (PMID 23977012; Homo sapiens): We demonstrate that BTK phosphorylates Ikaros at unique phosphorylation sites S214 and S215 in the close vicinity of its zinc finger 4 (ZF4) within the DNA binding domain, thereby augmenting its nuclear localization and sequence-specific DNA binding activity.

SYK (Tyrosine-protein kinase SYK) up-regulates IKZF1 by phosphorylation at Ser361 (LAEGTPRsNHSAQDS), Ser364 (GTPRSNHsAQDSAVE).
  Evidence (PMID 23071339; Homo sapiens, leukemia cell): Syk phoshorylatesikarosat unique c-terminal serine phosphorylation sites s358 and s361, thereby augmenting its nuclear localization and sequence-specific dna binding activity. Mechanistically, we establish that syk-inducedikarosactivation is essential for its nuclear localization and optimal transcription factor function.

lenalidomide (chemical) destabilizes IKZF1 by chemical inhibition.
  Evidence (PMID 24328678; Homo sapiens): Members of the Ikaros family of transcription factors, specifically Ikaros and Aiolos (encoded by the genes IKZF1 and IKZF3 respectively), are recruited as protein substrates for CRL4CRBN in T cells in response to lenalidomide or pomalidomide treatment.

CSNK2A1 (Casein kinase II subunit alpha) down-regulates IKZF1 by phosphorylation at Ser295 (LSDTPYDsSASYEKE), Thr23 (ESPPVSDtPDEGDEP), Ser63 (NVKVETQsDEENGRA), Ser13 (GQDMSQVsGKESPPV), Ser101 (GSHRDQGsSALSGVG).
  Evidence (PMID 21750978; Homo sapiens): We identified four novelikarosphosphorylation sites that are phosphorylated by ck2 kinase. / ck2-mediated phosphorylation inhibits ikaros' localization to pc-hc / hyperphosphorylation of ikaros promotes its degradation by the ubiquitin/proteasome pathway / these results suggest that ck2 kinase directly phosphorylates amino acids 13, 23, 63, 101 and 294 in vivo

CSNK2B (Casein kinase II subunit beta) down-regulates IKZF1 by phosphorylation at Thr23 (ESPPVSDtPDEGDEP), Ser63 (NVKVETQsDEENGRA), Ser13 (GQDMSQVsGKESPPV), Ser101 (GSHRDQGsSALSGVG), Ser295 (LSDTPYDsSASYEKE).
  Evidence (PMID 21750978; Homo sapiens, leukemia cell): We identified four novelikarosphosphorylation sites that are phosphorylated by ck2 kinase. / ck2-mediated phosphorylation inhibits ikaros' localization to pc-hc / hyperphosphorylation of ikaros promotes its degradation by the ubiquitin/proteasome pathway
  Evidence (PMID 21750978; Homo sapiens): We identified four novelikarosphosphorylation sites that are phosphorylated by ck2 kinase. / ck2-mediated phosphorylation inhibits ikaros' localization to pc-hc / hyperphosphorylation of ikaros promotes its degradation by the ubiquitin/proteasome pathway / these results suggest that ck2 kinase directly phosphorylates amino acids 13, 23, 63, 101 and 294 in vivo

Cullin4-RBX1-DDB1 (complex: RBX1, CUL4A, DDB1, CRBN) destabilizes IKZF1 by polyubiquitination.
  Evidence (PMID 24292625; Homo sapiens, MM1-S cell): We found that lenalidomide causes selective ubiquitination and degradation of two lymphoid transcription factors, IKZF1 and IKZF3, by the CRBN-CRL4 ubiquitin ligase. IKZF1 and IKZF3 are essential transcription factors in multiple myeloma.